# BSG
Organism: Homo sapiens
Protein name: Basigin

Ligands in cell-cell communication lists:
- PPIA (Peptidyl-prolyl cis-trans isomerase A): listed by CellChatDB v2, CellPhoneDB v5, ConnectomeDB2025; CypA signalling; secreted signaling; ligand-receptor; PMID 36012604, 22631225
- NXNL1 (Nucleoredoxin-like protein 1): listed by ConnectomeDB2025; inferred from the human pair; PMID 25957687
- S100A9 (Protein S100-A9): listed by ConnectomeDB2025; PMID 27388991